Klhl10 (MGI:MGI:2181067)
Organism: Mus musculus
Type: Gene Ontology causal activity model

Annotated activities:
- Klhl10 acts causally upstream of or within male gonad development [PMID 15136734]
- Klhl10 acts causally upstream of or within fertilization [PMID 15136734]
- Klhl10 acts causally upstream of or within male genitalia morphogenesis [PMID 15136734]
- Klhl10 acts causally upstream of or within spermatid development (occurs in male germ cell) [PMID 15136734]
- Klhl10 acts causally upstream of or within cell morphogenesis [PMID 15136734]
- Klhl10 acts causally upstream of or within homeostasis of number of cells within a tissue (acts on population of male germ cell) [PMID 15136734]
- Klhl10 has protein binding; input Eef1a1 [PMID 21689717]
Other statements:
- Klhl10 (located in cytoplasm (part of testis)) [PMID 15136734]